Pathway figure: Illustrations for A preparation of TIR@siRNA nanoparticles and B their functional mechanisms against colorectal cancer via gene enhanced nuclear-targeted SDT boost anti-PD-L1 therapy in vitro and in vivo
Paper: Stimuli-responsive nanoplatforms for sonodynamic immunotherapy: opportunities and challenges in cancer treatment. Chunyu Zhang, et al. Front Immunol. 2026 May 29;17(NA). PMC13260581, F8

Caption: Illustrations for A preparation of TIR@siRNA nanoparticles and B their functional mechanisms against colorectal cancer via gene enhanced nuclear-targeted SDT boost anti-PD-L1 therapy in vitro and in vivo. Reproduced from Wan G, Chen X, Wang H, et al. Gene augmented nuclear-targeting sonodynamic therapy via Nrf2 pathway-based redox balance adjustment boosts peptide-based anti-PD-L1 therapy on colorectal cancer. J Nanobiotechnology. 2021;19(1):347. Published 2021 Oct 29. doi:10.1186/s12951-021-01094-x. © The author(s). Creative Commons Attribution License
